Sexual dimorphism of early transcriptional reprogramming in degenerating peripheral nerves
Sexual dimorphism of early transcriptional reprogramming in degenerating peripheral nerves. Andrei V. Chernov, et al. Front Mol Neurosci. 2022;15:1029278. PMC9648404, F8

Crosstalk of cytokines and growth factors could regulate reprogramming in WD. (A) Predicted regulation of male-specific processes based on RNA-seq analysis. (B) Predicted female-specific regulatory network. Networks represent comprehensive synopsis that summarizes the most significant findings in the canonical pathway, upstream regulators, and disease and biological function categories of analysis. Diagrams were constructed in IPA using Graphical Summary function to visualize related biological activities.

Text mining of the figure suggests these Homo sapiens genes: LIF, HRAS, TNF, NFKBIA, EREG, FGF2, DUSP5, OGT, CYP1A1, F7, CSF3, HGF, TGFB1, DIO2, EGF, IFNG, AGT, CYP1A2, GPER1, PTH, MAPK3, PDGFB, EGFR, CREB1, F2, EDN1, APEX1, RAF1, IL3, ELK1, POR, IL1B, ERBB2
